Pathway figure: Purine metabolic pathway
Paper: Multi-omics analysis of the mechanisms of abundant theacrine and EGCG3"Me in tea (Camellia sinensis). Yanyu Zhu, et al. BMC Plant Biol. 2025;25(NA). PMC12087082, F4
Text mining of the figure suggests these Homo sapiens genes: ADSL, ADK, APRT, CYP1A2, NMT1, NMT2

Caption: Purine metabolic pathway. The pathway consists of three main parts: the xanthosine synthesis pathway, the caffeine synthesis pathway and the theacrine synthesis pathway. Enzyme abbreviations are as follows: SAMS (S-adenosylmethionine synthetase); ADK (adenosine Kinase); APRT (adenine phosphoribosyltransferase); AMPD (adenosine monophosphate deaminase); IMPDH (inosine monophosphate dehydrogenase); 5’-NT (5’-nucleotidase); TCS (3-NMT and 1-NMT, tea caffeine synthase); CYP1A2 (cytochrome P450 family 1 subfamily apolypeptide 2); 9-NMT (9-methyltransferase); ALN (allantoinase); URE (urease). FDDB: ‘Fudingdabaicha’, TGY: ‘Tieguanyin’, AXKC: ‘Anxi kucha’
